Reaction: O2 + 2 Pentyl-1-nitronate <-> 2 Nitrite + 2 Pentanal (SABIO-RK)
MetaNetX Reaction: MNXR133906

Neurospora crassa: nitronate monooxygenase (EC 1.13.12.16), ncd-2 (Q01284). Source: Involvement of a flavosemiquinone in the enzymatic oxidation of nitroalkanes catalyzed by 2-nitropropane dioxygenase (PMID 15582992).
  - Pentyl-1-nitronate + O2 => Pentanal + Nitrite
  - O2 + Pentyl-1-nitronate => Nitrite + Pentanal
  - Pentyl-1-nitronate + O2 => Nitrite + Pentanal
  values for wildtype, pH 8.0, 30.0 °C: kcat/Km(Pentyl-1-nitronate) 1200 M^-1 s^-1